One subsystem of Published model iCR744, a genome-scale metabolic model of an organism that the file does not name: 1 reaction and 1 gene.
The model file names no subsystems; reactions are grouped by the subsystem or pathway that their identifiers have in BiGG, VMH, KEGG or MetaCyc, so a group may be only a fragment of its pathway.

1. methylmalonate-semialdehyde dehydrogenase (propanol), EC 1.2.1.87
   coa + nad + ppal => h + nadh + ppcoa  (cytoplasm)
   Genes: Rfer_0372

Subsystem: 1 2 Propanediol Catabolism